Organism: Homo sapiens
Source: CORUM
Cell line: 293 cell lysates
Purification: coimmunoprecipitation
Reference: PMID 10611234

Subunits (2):
- TRRAP (transformation/transcription domain associated protein): Transformation/transcription domain-associated protein
- KAT2A (lysine acetyltransferase 2A): Histone acetyltransferase KAT2A

Complex: KAT2A-TRRAP complex
hGCN5 (KAT2A) and TRRAP preexist in a complex in mammalian cells. Their interaction does not require c-Myc, and only a small fraction of the hGCN5-TRRAP complexcontains c-Myc.
Synonyms: hGCN5-TRRAP complex
Functions: histone acetyltransferase activity; DNA-templated transcription
